MNXR171873: reaction in the MetaNetX namespace

Reaction: 6 Fe(II)-[cytochrome b5] (MNXM1090125) + 3 O2 (MNXM735438) + 4alpha-methyl-5alpha-cholest-8-en-3beta-ol (MNXM736087) = 6 Fe(III)-[cytochrome b5] (MNXM1090126) + 4alpha-carboxy-5alpha-cholest-8-ene-3beta-ol (MNXM726071) + 4 H2O (WATER)
Not balanced or not checked.
Compounds:
- Fe(II)-[cytochrome b5] (MNXM1090125; rheaG:10438)
- O2 (MNXM735438; chebi:15379), O2, charge 0, SMILES O=O
- 4alpha-methyl-5alpha-cholest-8-en-3beta-ol (MNXM736087; chebi:87051), C28H48O, charge 0, SMILES CC(C)CCC[C@@H](C)[C@H]1CC[C@H]2C3=C(CC[C@]12C)[C@@]1(C)CC[C@H](O)[C@@H](C)[C@@H]1CC3
- Fe(III)-[cytochrome b5] (MNXM1090126; rheaG:10439)
- 4alpha-carboxy-5alpha-cholest-8-ene-3beta-ol (MNXM726071; chebi:87055), C28H45O3, charge -1, SMILES CC(C)CCC[C@@H](C)[C@H]1CC[C@H]2C3=C(CC[C@]12C)[C@@]1(C)CC[C@H](O)[C@@H](C(=O)[O-])[C@@H]1CC3
- H2O (WATER; mnx:WATER), H2O, charge 0, SMILES [H]O[H]

The same reaction in each source database:
- Rhea 62780: 4alpha-methyl-5alpha-cholest-8-en-3beta-ol + 6 Fe(II)-[cytochrome b5] + 3 O2 + 5 H(+) = 4alpha-carboxy-5alpha-cholest-8-ene-3beta-ol + 6 Fe(III)-[cytochrome b5] + 4 H2O
